EC 1.4.1.2: glutamate dehydrogenase (BRENDA) (part 5 of 13)

Inhibitors (-):
- GTP, ATP, ADP and AMP do not affect the activity; Halobacterium salinarum [Bonete 1996]
- Met sulfoximine and azaserine do not affect the aminating and deaminating activities of GDH; Nicotiana tabacum [Masclaux-Daubresse 2006]
- increase in GDH activity due to Hg remains unaffected by the supply of sucrose; Phaseolus vulgaris [Gupta 2005]
- no inhibition by GTP; [Clostridium] symbiosum [Engel 2011]
- no inhibition or activation in the presence of 500 mM AMP, ADP, ATP, cyclic-AMP, GMP, GDP or GTP; Bacillus cereus [Jahns 1993]
- not inhibited by NAD+; Janthinobacterium lividum [Kawakami 2007]
- not inhibitory: Mn2+; Arabidopsis thaliana [Grzechowiak 2020]
- strong inhibition by increasing ionic strength; Peptoniphilus asaccharolyticus [Hornby 1984]
- 2-methyl-2,4-pentanediol (8.5 mM, 94% residual activity. the sequence contains several binding sites for 2-methyl-2,4-pentanediol); Arabidopsis thaliana [Grzechowiak 2020]
- 2-Methyleneglutarate (potent competitive inhibitor); Aspergillus niger [Choudhury 2007]
- 2-oxoglutarate (non-competitive versus L-glutamate, competitive versus NAD+); Halobacterium salinarum [Bonete 1996]
- 2-oxoglutarate substrate inhibition; Janthinobacterium lividum [Kawakami 2010]
- 3,3'-[(2-bromobenzene-1,4-diyl)di(E)ethene-2,1-diyl]bis(6-hydroxybenzoic acid) (i.e. BSB); Bos taurus [Li 2007]
- 3-(3,5-dibromo)-4-hydroxybenzylidine-5-iodo-1,3-dihydro-indol-2-one (inhibits GDH in a non-competitive manner with the Vmax being greatly affected without a very large change in Km. Crystal structures discloses that 3-(3,5-dibromo)-4-hydroxybenzylidine-5-iodo-1,3-dihydro-indol-2-one or bithionol, respectively, bind as pairs of stacked compounds at hexameric 2-fold axes between the dimers of subunits); Bos taurus, Escherichia coli, Tetrahymena [Li 2009]
- 5,5'-dithiobis(2-nitrobenzoate); Crithidia fasciculata, Clostridium botulinum, Aspergillus nidulans, [Clostridium] symbiosum [Higa 1979, Hammer 1988, Stevens 1989, Paradisi 2005b]
- adipate; Halobacterium salinarum [Bonete 1996]
- ADP; Chlorella sorokiniana, Lupinus luteus, Clostridium botulinum, Peptoniphilus asaccharolyticus, Clostridioides difficile, Laccaria bicolor [Meredith 1978, Stone 1979, Hammer 1988, Hornby 1984, Anderson 1993, Garnier 1997]
- Al3+ (as increasing the Al3+ concentration, the activity of GDH is firstly inhibited (at less than 0.03 mM), then activated (0.03-0.08 mM), and finally inhibited (above 0.08 mM) in the Tris-HCl buffer solution at pH 6.5 and 7.5); Homo sapiens [Yang 2007]
- Al3+ (inhibits the enzyme activity in the absence of Hg); Phaseolus vulgaris [Gupta 2005]
- alpha,gamma-Diethyl glutamate; Neurospora crassa [Grover 1973]
- alpha-ketoglutarate; Pisum sativum [Garland 1977]
- AMP; Lupinus luteus, Arenicola marina, Clostridium botulinum, Peptoniphilus asaccharolyticus, Clostridioides difficile, Laccaria bicolor [Stone 1979, Batrel 1984, Hammer 1988, Hornby 1984, Anderson 1993, Garnier 1997]
- ATP; Crithidia fasciculata, Arenicola marina, Doryteuthis pealeii, Clostridium botulinum, Peptoniphilus asaccharolyticus, Laccaria bicolor, Streptomyces clavuligerus [Higa 1979, Batrel 1984, Storey 1978, Hammer 1988, Hornby 1984, Garnier 1997, Minambres 2000]
- ATP (weak); Agave americana [Ramirez 1977]
- ATP/GTP-competitive inhibitor of casein kinase-2; Bos taurus [Li 2007]
- aurintricarboxylic acid; Bos taurus [Li 2007]
- BH3I-2; Bos taurus [Li 2007]
- bithionol; Bos taurus [Li 2007]
- bithionol (inhibits GDH in a non-competitive manner with the Vmax being greatly affected without a very large change in Km. Crystal structures discloses that 3-(3,5-dibromo)-4-hydroxybenzylidine-5-iodo-1,3-dihydro-indol-2-one or bithionol, respectively, bind as pairs of stacked compounds at hexameric 2-fold axes between the dimers of subunits); Bos taurus, Escherichia coli, Tetrahymena [Li 2009]
- Ca2+; Bacteroides fragilis [Abrahams 2001]
- Ca2+ (0.1 mM, 82% residual activity; 8% inhibition at 0.1 mM, 23% at 1 mM); Arabidopsis thaliana [Grzechowiak 2020]
- Ca2+ (activation of reductive amination; no effect on oxidative deamination); Vitis vinifera [Loulakakis 1990]
- Ca2+ (activation of reductive amination; slight inhibition of oxidative deamination); Pisum sativum [Garland 1977]
- Calmidazolium; Bos taurus [Li 2007]
- chlortetracyclin; Acanthamoeba culbertsoni [Singh 1983]
- citrate (67% activity in the presence of 10 mM citrate); Janthinobacterium lividum [Kawakami 2007]
- citrate (inhibition of amination, no effect on deamination); Lupinus luteus [Stone 1979]
- CMP; Acanthamoeba culbertsoni [Singh 1983]
- Co2+ (0.1 mM, 77% residual activity; 23% inhibition at 0.1 mM); Arabidopsis thaliana [Grzechowiak 2020]
- Co2+ (82% activity in the presence of 1 mM Co2+); Janthinobacterium lividum [Kawakami 2007]
- Cu2+; Laccaria bicolor, Streptomyces fradiae [Garnier 1997, Nguyen 1997]
- Cu2+ (0.1 mM, 65% residual activity; 35% inhibition at 0.1 mM); Arabidopsis thaliana [Grzechowiak 2020]
- D-asparagine (93% activity in the presence of 10 mM D-asparagine); Janthinobacterium lividum [Kawakami 2007]
- D-Aspartate (90% activity in the presence of 10 mM D-aspartate); Janthinobacterium lividum [Kawakami 2007]
- D-glutamate (94% activity in the presence of 10 mM D-glutamate); Janthinobacterium lividum [Kawakami 2007]
- D-glutamate (non-competitive versus L-glutamate, non-competitive versus NAD+); Halobacterium salinarum [Bonete 1996]
- D-glutamine (95% activity in the presence of 10 mM D-glutamine); Janthinobacterium lividum [Kawakami 2007]
- diethyl dicarbonate (inactivation follows pseudo-first-order kinetics); Halobacterium salinarum [Perez-Pomares 1999]
- diethylstilbestrol; Bos taurus [Li 2007]
- dithiothreitol; Peptoniphilus asaccharolyticus [Johnson 1972]
- DL-valine; Vigna unguiculata [Fawole 1977]
- DTNB (inactivation via blocking of the only two Cys residues, Cys144 in helix alpha7a of domain I, the substrate-binding domain, and Cys320 in a loop that connects betak and alpha13 in domain II, the coenzyme-binding domain); [Clostridium] symbiosum [Griffin 2010]
- EDTA; Lupinus luteus, Vigna unguiculata [Stone 1979, Fawole 1977]
- epicatechin; Bos taurus [Li 2007]
- epicatechin-3-monogallate; Bos taurus [Li 2007]
- epicatechin-monogallate; Bos taurus [Li 2007]
- epigallocatechin; Bos taurus [Li 2007]
- epigallocatechin-3,5-digallate; Bos taurus [Li 2007]
- epigallocatechin-3-gallate; Bos taurus [Li 2007]
- erythrosin B; Bos taurus [Li 2007]
- ethaverine hydrochloride; Bos taurus [Li 2007]
- ethyl acetimidate (inactivation with ethyl acetimidate shows pseudo-first-order kinetics); Halobacterium salinarum [Perez-Pomares 1999]
- fumarate (32% activity in the presence of 10 mM fumarate); Janthinobacterium lividum [Kawakami 2007]
- fumarate (amination); Clostridium botulinum [Hammer 1988]
- fumarate (non-competitive versus L-glutamate, competitive versus NAD+); Halobacterium salinarum [Bonete 1996]
- gallic acid; Bos taurus [Li 2007]
- GDP; Doryteuthis pealeii [Storey 1978]
- glutamate; Acanthamoeba culbertsoni [Singh 1983]
- glutamate (amination); Clostridium botulinum [Hammer 1988]
- glutamine (amination); Clostridium botulinum [Hammer 1988]
- glutamine (reduces increase in GDH activity due to Hg); Phaseolus vulgaris [Gupta 2005]
- Glutarate (competitive inhibitor); Halobacterium salinarum [Perez-Pomares 1999]
- Glutarate (uncompetitive versus L-glutamate, competitive versus NAD+); Halobacterium salinarum [Bonete 1996]
- glutathione (reduces increase in GDH activity due to Hg); Phaseolus vulgaris [Gupta 2005]
- glycogen accumulation regulator (GarA, native or unphosphorylated GarA is able to interact with NAD+-GDH causing a reduction in NAD+-GDH activity by altering the affinity of the enzyme for its substrate. This binding is prevented by the phosphorylation of GarA by PknG); Mycolicibacterium smegmatis [Harper 2010]
- GTP; Crithidia fasciculata, Arenicola marina, Doryteuthis pealeii, Peptoniphilus asaccharolyticus, Bos taurus, Homo sapiens [Higa 1979, Batrel 1984, Storey 1978, Hornby 1984, Engel 2011]
- guanidine hydrochloride (72°C, almost complete loss of activity by addition of more than 3 M); Thermus thermophilus [Ruiz 2003]
- GW-5074; Bos taurus [Li 2007]
- H2O2; Clostridium botulinum [Hammer 1988]
- Hexachlorophene; Bos taurus [Li 2007]
- Hexachlorophene (inhibits GDH in a non-competitive manner with the Vmax being greatly affected without a very large change in Km. Crystal structures discloses that hexachlorophene forms a ring around the internal cavity in GDH through aromatic stacking interactions between the drug and GDH as well as between the drug molecules themselves); Bos taurus, Escherichia coli, Tetrahymena [Li 2009]
- Hg2+; Clostridium botulinum [Hammer 1988]
- Hg2+ (1 mM, complete loss of activtiy for wild-type. 8fold increase in activity for mutant C1141T); Janthinobacterium lividum [Kawakami 2014]
- Hg2+ (no activity in the presence of 1 mM Hg2+); Janthinobacterium lividum [Kawakami 2007]
- iodoacetamide; Streptomyces fradiae [Nguyen 1997]
- iodoacetate (weak); Crithidia fasciculata [Higa 1979]
- isocitrate; Vigna unguiculata, Acanthamoeba culbertsoni [Fawole 1977, Singh 1983]
- isocitrate (49% activity in the presence of 10 mM isocitrate); Janthinobacterium lividum [Kawakami 2007]
- isophthalate; Neurospora crassa, Aspergillus nidulans [Veronese 1974, Stevens 1989]
- isophthalate (potent in vitro inhibitor); Aspergillus niger [Choudhury 2008]
- isophthalic acid; Benjaminiella poitrasii [Joshi 2009]
- KCl (3 M, 75% inhibition); Salinibacter ruber [Bonete 2003]
- KCN; Lupinus luteus [Stone 1979]
- L-aspartate; Vigna unguiculata [Fawole 1977]
- L-aspartate (weak); Crithidia fasciculata [Higa 1979]
- L-glutamate (substrate inhibition at L-glutamate concentrations above 20 mM); Janthinobacterium lividum [Kawakami 2007]
- L-glutamine (89% activity in the presence of 10 mM L-glutamine); Janthinobacterium lividum [Kawakami 2007]
- L-histidine; Acanthamoeba culbertsoni [Singh 1983]
- L-Malic acid; Crithidia fasciculata [Higa 1979]
- L-ornithine (83% activity in the presence of 10 mM L-ornithine); Janthinobacterium lividum [Kawakami 2007]
- leoidin; Bos taurus [Li 2007]
- malate (10 mM, 75% residual activity); Pyrobaculum calidifontis [Wakamatsu 2013b]
- malate (65% activity in the presence of 10 mM malate); Janthinobacterium lividum [Kawakami 2007]
- malate (non-competitive versus L-glutamate, non-competitive versus NAD+); Halobacterium salinarum [Bonete 1996]
- metergoline; Bos taurus [Li 2007]
- Mg2+; Acanthamoeba culbertsoni, Bacteroides fragilis [Singh 1983, Abrahams 2001]
- Mg2+ (64% activity in the presence of 1 mM Mg2+); Janthinobacterium lividum [Kawakami 2007]
- Mn2+ (52% activity in the presence of 1 mM Mn2+); Janthinobacterium lividum [Kawakami 2007]
- Mn2+ (weak); Phycomyces blakesleeanus, Streptomyces fradiae [Van Laere 1988, Nguyen 1997]
- N-acetylglutamate; Neurospora crassa [Grover 1973]
- N-alpha-p-tosyl-L-lysine chloromethyl ketone (TLCK); Cucurbita pepo [El-Shora 2001]
- N-carbamylglutamate; Neurospora crassa [Grover 1973]
- N-ethylmaleimide; Crithidia fasciculata, Aspergillus nidulans, Cucurbita pepo [Higa 1979, Stevens 1989, El-Shora 2001]
- N-methylglutamate; Neurospora crassa [Grover 1973]
- NaCl (3 M, 89% inhibition); Salinibacter ruber [Bonete 2003]
- NAD+; Pisum sativum, Acanthamoeba culbertsoni [Garland 1977, Singh 1983]
- NADH; Pisum sativum, Streptomyces clavuligerus [Garland 1977, Minambres 2000]
- NADP+ (non-competitive versus L-glutamate, non-competitive versus NAD+); Halobacterium salinarum [Bonete 1996]
- NADPH (the wrong cofactor, NADPH, without the correct binding pocket to receive its 2'-phosphate, finds an alternative and catalytically unproductive way of occupying the coenzyme site); [Clostridium] symbiosum [Griffin 2010]
- NH4+; Pisum sativum, Streptomyces clavuligerus [Garland 1977, Minambres 2000]
- Ni2+; Streptomyces fradiae [Nguyen 1997]
- Ni2+ (77% activity in the presence of 1 mM Ni2+); Janthinobacterium lividum [Kawakami 2007]
- o-Iodobenzoate; Crithidia fasciculata [Higa 1979]
- oxaloacetate (10 mM, 60% residual activity); Pyrobaculum calidifontis [Wakamatsu 2013b]
- oxaloacetate (amination); Clostridium botulinum [Hammer 1988]
- oxaloacetate (non-competitive versus L-glutamate, non-competitive versus NAD+); Halobacterium salinarum [Bonete 1996]
- p-Aminomercuribenzoate; Aspergillus nidulans [Stevens 1989]
- p-chloromercuribenzoate; Crithidia fasciculata [Higa 1979]
- p-hydroxymercuribenzoate; Vigna unguiculata, Streptomyces fradiae [Fawole 1977, Nguyen 1997]
- phosphoenolpyruvate (weak); Crithidia fasciculata [Higa 1979]
- pyridoxal 5'-phosphate; Lupinus luteus, Acanthamoeba culbertsoni, Agave americana [Stone 1979, Singh 1983, Ramirez 1977]
- Pyruvic acid; Crithidia fasciculata, Vigna unguiculata [Higa 1979, Fawole 1977]
- succinate (36% activity in the presence of 10 mM succinate); Janthinobacterium lividum [Kawakami 2007]
- succinate (non-competitive versus L-glutamate, non-competitive versus NAD+); Halobacterium salinarum [Bonete 1996]
- suloctidil; Bos taurus [Li 2007]
- taurine; Acanthamoeba culbertsoni [Singh 1983]
- Tetranitromethane (rapid loss of enzymatic activity versus time at various concentrations of modifier, showing pseudo-first-order kinetics); Halobacterium salinarum [Perez-Pomares 1999]
- thiol reagents; Aspergillus nidulans [Stevens 1989]
- Zn2+; Acanthamoeba culbertsoni, Agave americana [Singh 1983, Ramirez 1977]
- Zn2+ (0.1 mM, 51% residual activity; 49% inhibition at 0.1 mM); Arabidopsis thaliana [Grzechowiak 2020]

Ki:
- pseudo-first-order kinetic plots for inactivation of F238S GDH by DTNB, overview; [Clostridium] symbiosum [Griffin 2010]
- 0.78 mM for NADP+ (pH 8.0, 40°C, Ki(slope), at 120 mM L-glutamate); Halobacterium salinarum [Bonete 1996]
- 1 mM for 2-oxoglutarate (pH 8.0, 40°C, Ki(slope), at 2.5 mM NAD+); Halobacterium salinarum [Bonete 1996]
- 1.54 mM for fumarate (pH 8.0, 40°C, Ki(slope), at 2.5 mM NAD+); Halobacterium salinarum [Bonete 1996]
- 10 mM for 2-oxoglutarate (pH 8.0, 40°C, Ki(slope), at 120 mM L-glutamate); Halobacterium salinarum [Bonete 1996]
- 174 mM for oxaloacetate (pH 8.0, 40°C, Ki(intercept), at 120 mM L-glutamate); Halobacterium salinarum [Bonete 1996]
- 18.7 mM for D-glutamate (pH 8.0, 40°C, Ki(intercept), at 120 mM L-glutamate); Halobacterium salinarum [Bonete 1996]
- 187 mM for oxaloacetate (pH 8.0, 40°C, Ki(slope), at 120 mM L-glutamate); Halobacterium salinarum [Bonete 1996]
- 2.5 mM for 2-oxoglutarate (pH 8.0, 40°C, Ki(intercept), at 2.5 mM NAD+); Halobacterium salinarum [Bonete 1996]
- 20 mM for fumarate (pH 8.0, 40°C, Ki(slope), at 120 mM L-glutamate); Halobacterium salinarum [Bonete 1996]
- 22 mM for malate (pH 8.0, 40°C, Ki(slope), at 2.5 mM NAD+); Halobacterium salinarum [Bonete 1996]
- 24 mM for succinate (pH 8.0, 40°C, Ki(slope), at 120 mM L-glutamate); Halobacterium salinarum [Bonete 1996]
- 26 mM for oxaloacetate (pH 8.0, 40°C, Ki(slope), at 2.5 mM NAD+); Halobacterium salinarum [Bonete 1996]
- 28 mM for succinate (pH 8.0, 40°C, Ki(intercept), at 2.5 mM NAD+); Halobacterium salinarum [Bonete 1996]
- 3 mM for D-glutamate (pH 8.0, 40°C, Ki(slope), at 2.5 mM NAD+); Halobacterium salinarum [Bonete 1996]
- 3 mM for Glutarate (pH 8.0, 40°C, Ki(slope), at 2.5 mM NAD+); Halobacterium salinarum [Bonete 1996]
- 3-4 mM for D-glutamate (pH 8.0, 40°C, Ki(slope), at 120 mM L-glutamate); Halobacterium salinarum [Bonete 1996]
- 3-7 mM for oxaloacetate (pH 8.0, 40°C, Ki(intercept), at 2.5 mM NAD+); Halobacterium salinarum [Bonete 1996]
- 33 mM for succinate (pH 8.0, 40°C, Ki(intercept), at 120 mM L-glutamate); Halobacterium salinarum [Bonete 1996]
- 35 mM for adipate (pH 8.0, 40°C, Ki(slope), at 2.5 mM NAD+); Halobacterium salinarum [Bonete 1996]
- 5 mM for NADP+ (pH 8.0, 40°C, Ki(slope), at 2.5 mM NAD+); Halobacterium salinarum [Bonete 1996]
- 5.5 mM for 2-oxoglutarate (pH 8.0, 40°C, Ki(intercept), at 120 mM L-glutamate); Halobacterium salinarum [Bonete 1996]
- 5.7 mM for fumarate (pH 8.0, 40°C, Ki(intercept), at 2.5 mM NAD+); Halobacterium salinarum [Bonete 1996]
- 53 mM for Glutarate (pH 8.0, 40°C, Ki(intercept), at 120 mM L-glutamate); Halobacterium salinarum [Bonete 1996]
- 64 mM for malate (pH 8.0, 40°C, Ki(slope), at 120 mM L-glutamate); Halobacterium salinarum [Bonete 1996]
- 65 mM for malate (pH 8.0, 40°C, Ki(intercept), at 2.5 mM NAD+); Halobacterium salinarum [Bonete 1996]
- 66 mM for malate (pH 8.0, 40°C, Ki(intercept), at 120 mM L-glutamate); Halobacterium salinarum [Bonete 1996]
- 8.3 mM for succinate (pH 8.0, 40°C, Ki(slope), at 2.5 mM NAD+); Halobacterium salinarum [Bonete 1996]
- 8.4 mM for fumarate (pH 8.0, 40°C, Ki(intercept), at 120 mM L-glutamate); Halobacterium salinarum [Bonete 1996]
- 9 mM for NADP+ (pH 8.0, 40°C, Ki(intercept), at 2.5 mM NAD+); Halobacterium salinarum [Bonete 1996]

IC50:
- 0.0005 mM for epicatechin-3-monogallate (in 0.1 M sodium phosphate buffer, pH 8.0, using 50 mM sodium glutamate and 0.2 mM NAD+); Bos taurus [Li 2007]
- 0.0005 mM for epigallocatechin-3-monogallate (in 0.1 M sodium phosphate buffer, pH 8.0, using 50 mM sodium glutamate and 0.2 mM NAD+); Bos taurus [Li 2007]
- 0.0012 mM for aurintricarboxylic acid (in 0.1 M sodium phosphate buffer, pH 8.0, using 50 mM sodium glutamate and 0.2 mM NAD+); Bos taurus [Li 2007]
- 0.0015 mM for 3-(3,5-dibromo)-4-hydroxybenzylidine-5-iodo-1,3-dihydro-indol-2-one (pH 7.5); Bos taurus [Li 2009]
- 0.0015 mM for GW-5074 (in 0.1 M sodium phosphate buffer, pH 8.0, using 50 mM sodium glutamate and 0.2 mM NAD+); Bos taurus [Li 2007]
- 0.0017 mM for diethylstilbestrol (in 0.1 M sodium phosphate buffer, pH 8.0, using 50 mM sodium glutamate and 0.2 mM NAD+); Bos taurus [Li 2007]
- 0.0017 mM for Hexachlorophene (in 0.1 M sodium phosphate buffer, pH 8.0, using 50 mM sodium glutamate and 0.2 mM NAD+); Bos taurus [Li 2007]
- 0.0019 mM for Hexachlorophene (pH 7.5); Tetrahymena [Li 2009]
- 0.0026 mM for 3-(3,5-dibromo)-4-hydroxybenzylidine-5-iodo-1,3-dihydro-indol-2-one (pH 7.5); Tetrahymena [Li 2009]
- 0.0037 mM for BH3I-2 (in 0.1 M sodium phosphate buffer, pH 8.0, using 50 mM sodium glutamate and 0.2 mM NAD+); Bos taurus [Li 2007]
- 0.0039 mM for Hexachlorophene (pH 7.5); Bos taurus [Li 2009]
- 0.0048 mM for bithionol (pH 7.5); Bos taurus [Li 2009]
- 0.0055 mM for bithionol (in 0.1 M sodium phosphate buffer, pH 8.0, using 50 mM sodium glutamate and 0.2 mM NAD+); Bos taurus [Li 2007]
- 0.0059 mM for bithionol (pH 7.5); Tetrahymena [Li 2009]
- 0.0064 mM for 3,3'-[(2-bromobenzene-1,4-diyl)di(E)ethene-2,1-diyl]bis(6-hydroxybenzoic acid) (in 0.1 M sodium phosphate buffer, pH 8.0, using 50 mM sodium glutamate and 0.2 mM NAD+); Bos taurus [Li 2007]
- 0.0077 mM for Calmidazolium (in 0.1 M sodium phosphate buffer, pH 8.0, using 50 mM sodium glutamate and 0.2 mM NAD+); Bos taurus [Li 2007]
- 0.012 mM for Hexachlorophene (pH 7.5); Escherichia coli [Li 2009]
- 0.0138 mM for suloctidil (in 0.1 M sodium phosphate buffer, pH 8.0, using 50 mM sodium glutamate and 0.2 mM NAD+); Bos taurus [Li 2007]
- 0.0158 mM for ATP/GTP-competitive inhibitor of casein kinase-2 (in 0.1 M sodium phosphate buffer, pH 8.0, using 50 mM sodium glutamate and 0.2 mM NAD+); Bos taurus [Li 2007]
- 0.017 mM for bithionol (pH 7.5); Escherichia coli [Li 2009]
- 0.0328 mM for metergoline (in 0.1 M sodium phosphate buffer, pH 8.0, using 50 mM sodium glutamate and 0.2 mM NAD+); Bos taurus [Li 2007]
- 0.05 mM for erythrosin B (IC50 above 0.05 mM, in 0.1 M sodium phosphate buffer, pH 8.0, using 50 mM sodium glutamate and 0.2 mM NAD+); Bos taurus [Li 2007]
- 0.08 mM for gallic acid (in 0.1 M sodium phosphate buffer, pH 8.0, using 50 mM sodium glutamate and 0.2 mM NAD+); Bos taurus [Li 2007]
- 0.1 mM for 3-(3,5-dibromo)-4-hydroxybenzylidine-5-iodo-1,3-dihydro-indol-2-one (value above 100, pH 7.5); Escherichia coli [Li 2009]

KM:
- cofactor kinetics, overview; Homo sapiens, Bos taurus [Engel 2011]
- cofactor kinetics, overview. Even without the heterotropic antenna responsible for allosteric regulation in mammalian enzymes, the GDH is emphatically still allosteric. The Eadie-Hofstee plot for NAD+ is strongly non-linear.Att pH 9.0 there is almost total positive co-operativity with glutamate, with a Hill coefficient close to the theoretical maximum of 6 for a hexamer; [Clostridium] symbiosum [Engel 2011]
- dissociation constants of wild-type and mutant enzymes for different coenzymes, overview; [Clostridium] symbiosum [Griffin 2010]
- kinetics of recombinant wild-type and mutant enzymes with NADH/NAD+ and NADPH/NADP+, overview; [Clostridium] symbiosum [Sharkey 2012]
- no significant changes in Km values between groups treated with alkalized extract from the tuber of Corydalis ternata or protopine and control groups; Rattus norvegicus [Lee 2005]
- wild-type Vmax: 23.71 (pH 7), 35.16 (pH 9); [Clostridium] symbiosum [Hamza 2008]
- 0.000011 mM for L-glutamate (pH 9.0, 40°C, recombinant enzyme); Halobacterium salinarum [Munawar 2012]
- 0.000025 mM for L-glutamate (pH 9.0, 40°C, recombinant enzyme in presence of DMSO); Halobacterium salinarum [Munawar 2012]
- 0.00013 mM for NH3 (pH 8.5, 40°C, recombinant enzyme in presence of DMSO); Halobacterium salinarum [Munawar 2012]
- 0.00035 mM for NH3 (pH 8.5, 40°C, recombinant enzyme); Halobacterium salinarum [Munawar 2012]
- 0.0008 mM for 2-oxoglutarate (pH 8.5, 40°C, recombinant enzyme in presence of DMSO); Halobacterium salinarum [Munawar 2012]
- 0.001 mM for NADH (pH 9.5, 50°C, recombinant enzyme); Pyrobaculum calidifontis [Wakamatsu 2013a]
- 0.00111 mM for 2-oxoglutarate (animals treated with alkalized extract from the tuber of Corydalis ternata); Rattus norvegicus [Lee 2005]
- 0.00131 mM for 2-oxoglutarate (animals treated with protopine); Rattus norvegicus [Lee 2005]
- 0.00138 mM for 2-oxoglutarate (control group); Rattus norvegicus [Lee 2005]
- 0.00299 mM for L-glutamate (animals treated with protopine); Rattus norvegicus [Lee 2005]
- 0.00302 mM for L-glutamate (animals treated with alkalized extract from the tuber of Corydalis ternata); Rattus norvegicus [Lee 2005]
- 0.00321 mM for L-glutamate (control group); Rattus norvegicus [Lee 2005]
- 0.0034 mM for 2-oxoglutarate (pH 8.5, 40°C, recombinant enzyme); Halobacterium salinarum [Munawar 2012]
- 0.0044 mM for NADH (pH 7, 25°C); Peptoniphilus asaccharolyticus [Carrigan 2005]
- 0.0044 mM for NADH (wild type enzyme, in 100 mM potassium phosphate buffer at pH 7 with 20 mM oxoglutarate and 100 mM ammonium chloride); Peptoniphilus asaccharolyticus [Carrigan 2007]
- 0.005 mM for NADH; Pyrobaculum islandicum [Kujo 1998]
- 0.00528 mM for NH4+ (animals treated with alkalized extract from the tuber of Corydalis ternata); Rattus norvegicus [Lee 2005]
- 0.0054 mM for NH4+ (animals treated with protopine); Rattus norvegicus [Lee 2005]
- 0.0056 mM for NADH (mutant D165N); [Clostridium] symbiosum [Paradisi 2005a]
- 0.00613 mM for NH4+ (control group); Rattus norvegicus [Lee 2005]
- 0.0076 mM for NADH (mutant enzyme W244S, in 100 mM potassium phosphate buffer at pH 7 with 20 mM oxoglutarate and 100 mM ammonium chloride); Peptoniphilus asaccharolyticus [Carrigan 2007]
- 0.009 mM for NADH (pH 8.5, 40°C, recombinant enzyme in presence of DMSO); Halobacterium salinarum [Munawar 2012]
- 0.01 mM for NADH (pH 9.5, 50°C); Pyrobaculum calidifontis [Wakamatsu 2013b]
- 0.0108 mM for NADH (wild-type); [Clostridium] symbiosum [Paradisi 2005a]
- 0.0123 mM for NADH (mutant enzyme E243D, in 100 mM potassium phosphate buffer at pH 7 with 20 mM oxoglutarate and 100 mM ammonium chloride); Peptoniphilus asaccharolyticus [Carrigan 2007]
- 0.014 mM for NADH (pH 8.5, 40°C, recombinant enzyme); Halobacterium salinarum [Munawar 2012]
- 0.018 mM for NAD+ (recombinant, urea-activated enzyme); Pyrobaculum islandicum [Goda 2005]
- 0.018 mM for NADH (mutant enzyme D245K, in 100 mM potassium phosphate buffer at pH 7 with 20 mM oxoglutarate and 100 mM ammonium chloride); Peptoniphilus asaccharolyticus [Carrigan 2007]
- 0.019 mM for NAD+ (native enzyme); Pyrobaculum islandicum [Goda 2005]
- 0.021 mM for NAD+ (recombinant, heat-activated enzyme); Pyrobaculum islandicum [Goda 2005]
- 0.025 mM for NAD+; Pyrobaculum islandicum [Kujo 1998]
- 0.028 mM for NAD+ (pH 10.5, 50°C); Pyrobaculum calidifontis [Wakamatsu 2013b]
- 0.028 mM for NAD+ (pH 10.5, 50°C, recombinant enzyme); Pyrobaculum calidifontis [Wakamatsu 2013a]
- 0.033 mM for NADH; Blastocladiella emersonii [Smith 1975]
- 0.033 mM for NH4+ (for 200 mM NH4+); Bacillus cereus [Jahns 1993]
- 0.036 mM for NADH (mutant enzyme E243K, in 100 mM potassium phosphate buffer at pH 7 with 20 mM oxoglutarate and 100 mM ammonium chloride); Peptoniphilus asaccharolyticus [Carrigan 2007]
- 0.03609 mM for NADH (control group); Rattus norvegicus [Lee 2005]
- 0.037 mM for NADH (non-activated NAD-GDH); Dictyostelium discoideum [Pamula 1996]
- 0.03785 mM for NADH (animals treated with protopine); Rattus norvegicus [Lee 2005]
- 0.03833 mM for NADH (animals treated with alkalized extract from the tuber of Corydalis ternata); Rattus norvegicus [Lee 2005]
- 0.0384 mM for NADPH (mutant enzyme E243R, in 100 mM potassium phosphate buffer at pH 7 with 20 mM oxoglutarate and 100 mM ammonium chloride); Peptoniphilus asaccharolyticus [Carrigan 2007]
- 0.0385 mM for NADH (mutant enzyme E243R, in 100 mM potassium phosphate buffer at pH 7 with 20 mM oxoglutarate and 100 mM ammonium chloride); Peptoniphilus asaccharolyticus [Carrigan 2007]

References:
[Smith 1975] Smith, E.L.; Austen, B.M.; Blumenthal, K.M.; Nyc, J.F. Glutamate dehydrogenase (1975), The Enzymes, 3rd Ed. (Boyer, P. D. , ed. ), 11, 293-367.
[Higa 1979] Higa, A.I.; de Cazzulo, B.M.F.; Cazzulo, J.J. Some properties of the NAD-specific glutamate dehydrogenase from Crithidia fasciculata (1979), J. Gen. Microbiol., 113, 429-432.
[Meredith 1978] Meredith, M.J.; Gronostajski, R.M.; Schmidt, R.R. Physical and kinetic properties of the nicotinamide adenine dinucleotide-specific glutamate dehydrogenase purified from Chlorella sorokiniana (1978), Plant Physiol., 61, 967-974.
[Garland 1977] Garland, W.J.; Dennis, D.T. Steady-state kinetics of glutamate dehydrogenase from Pisum sativum L. mitochondria (1977), Arch. Biochem. Biophys., 182, 614-625.
[Stone 1979] Stone, S.R.; Copeland, L.; Kennedy, I.R. Glutamate dehydroenase of lupin nodules: Purification and properties (1979), Phytochemistry, 18, 1273-1278.
[Johnson 1972] Johnson, W.M.; Westlake, D.W.S. Purification and characterization of glutamic acid dehydrogenase and alpha-ketoglutaric acid reductase from Peptococcus aerogenes (1972), Can. J. Microbiol., 18, 881-892.
[Veronese 1974] Veronese, F.M.; Nyc, J.F.; Degani, Y.; Brown, D.M.; Smith, E.L. Nicotinamide adenine dinucleotide-specific glutamate dehydrogenase of Neurospora. I. Purification and molecular properties (1974), J. Biol. Chem., 249, 7922-7928.
[Fawole 1977] Fawole, M.O.; Boulter, D. Purification and properties of glutamate dehydrogenase from Vigna unguiculata (L.) Walp. (1977), Planta, 134, 97-102.
[Grover 1973] Grover, A.K.; Kapoor, M. Studies on the regulation, subunit structure, and some properties of NAD-specific glutamate dehydrogenase of Neurospora (1973), J. Exp. Bot., 24, 847-861.
[Batrel 1984] Batrel, Y.; Le Gal, Y. Nitrogen metabolism in Arenicola marina. Characterization of a NAD dependent glutamate dehydrogenase (1984), Comp. Biochem. Physiol. B, 78, 119-124.
[Storey 1978] Storey, K.B.; Fields, J.H.A.; Hochachka, P.W. Purification and properties of glutamate dehydrogenase from the mantle muscle of the squid, Loligo pealeii. Role of the enzyme in energy production from amino acids (1978), J. Exp. Zool., 205, 111-118.
[Singh 1983] Singh, U.S.; Rao, V.K.M. Characterization of L-glutamate dehydrogenase activity of axenically grown Acanthamoeba culbertsoni (1983), Indian J. Biochem. Biophys., 20, 146-148.
[Loulakakis 1990] Loulakakis, C.A.; Roubelakis-Angelakis, K.A. Intracellular localization and properties of NADH-glutamate dehydrogenase from Vitis vinifera L.: Purification and characterization of the major leaf isoenzyme (1990), J. Exp. Bot., 41, 1223-1230.
[Ramirez 1977] Ramirez, H.; Delgado, M.J.; Garcia-Peregrin, E. Some properties of glutamate dehydrogenase from Agave americana L. leaves (1977), Z. Pflanzenphysiol., 84, 109-119.
[Van Laere 1988] Van Laere, A.J. Purification and properties of NAD-dependent glutamate dehydrogenase from Phycomyces spores (1988), J. Gen. Microbiol., 134, 1597-1601.
[Hammer 1988] Hammer, B.A.; Johnson, E.A. Purification, properties, and metabolic roles of NAD+-glutamate dehydrogenase in Clostridium botulinum 113B (1988), Arch. Microbiol., 150, 460-464.
[Stevens 1989] Stevens, L.; Duncan, D.; Robertson, P. Purification and characterisation of NAD-glutamate dehydrogenase from Aspergillus nidulans (1989), FEMS Microbiol. Lett., 57, 173-178.
[Hornby 1984] Hornby, D.P.; Engel, P.C. Characterization of Peptostreptococcus asaccharolyticus glutamate dehydrogenase purified by dye-ligand chromatography (1984), J. Gen. Microbiol., 130, 2385-2394.
[El-Shora 2001] El-Shora, H.M.; Abo-Kassem, E.M. Kinetic characterization of glutamate dehydrogenase of marrow cotyledons (2001), Plant Sci., 161, 1047-1053.
[Anderson 1993] Anderson, B.M.; Anderson, C.D.; Van Tassell, R.L.; Lyerly, D.M.; Wilkins, T.D. Purification and characterization of Clostridium difficile glutamate dehydrogenase (1993), Arch. Biochem. Biophys., 300, 483-488.
[Abrahams 2001] Abrahams, G.L.; Iles, K.D.; Abratt, V.R. The Bacteroides fragilis NAD-specific glutamate dehydrogenase enzyme is cell surface-associated and regulated by peptides at the protein level (2001), Anaerobe, 7, 135-142.
[Garnier 1997] Garnier, A.; Berredjem, A.; Botton, B. Purification and characterization of the NAD-dependent glutamate dehydrogenase in the ectomycorrhizal fungus Laccaria bicolor (Maire) Orton (1997), Fungal Genet. Biol., 22, 168-176.
[Pamula 1996] Pamula, F.; Wheldrake, J.F. Kinetic properties and the mechanism of activation of NAD-dependent glutamate dehydrogenase from Dictyostelium discoideum (1996), Biochem. Mol. Biol. Int., 38, 729-738.
[Minambres 2000] Minambres, B.; Olivera, E.R.; Jensen, R.A.; Luengo, J.M. A new class of glutamate dehydrogenases (GDH) (2000), J. Biol. Chem., 275, 39529-39542.
[Nguyen 1997] Nguyen, K.T.; Nguyen, L.T.; Kopecky, J.; Behal, V. Properties of NAD-dependent glutamate dehydrogenase from the tylosin producer Streptomyces fradiae (1997), Can. J. Microbiol., 43, 1005-1010.
[Kujo 1998] Kujo, C.; Ohshima, T. Enzymological characteristics of the hyperthermostable NAD-dependent glutamate dehydrogenase from the archaeon Pyrobaculum islandicum and effects of denaturants and organic solvents (1998), Appl. Environ. Microbiol., 64, 2152-2157.
[Jahns 1993] Jahns, T.; Kaltwasser, H. Properties of the cold-labile NAD+-specific glutamate dehydrogenase from Bacillus cereus DSM 31 (1993), J. Gen. Microbiol., 139, 775-780.
[Bonete 2003] Bonete, M.J.; Perez-Pomares, F.; Diaz, S.; Ferrer, J.; Oren, A. Occurrence of two different glutamate dehydrogenase activities in the halophilic bacterium Salinibacter ruber (2003), FEMS Microbiol. Lett., 226, 181-186.
[Carrigan 2005] Carrigan, J.B.; Coughlan, S.; Engel, P.C. Properties of the thermostable glutamate dehydrogenase of the mesophilic anaerobe Peptostreptoccus asaccharolyticus purified by a novel method after over-expression in an Escherichia coli host (2005), FEMS Microbiol. Lett., 244, 53-59.
[Ruiz 2003] Ruiz, J.L.; Ferrer, J.; Pire, C.; Llorca, F.I.; Bonete, M.J. Denaturation studies by fluorescence and quenching of thermophilic protein NAD+-glutamate dehydrogenase from Thermus thermophilus HB8 (2003), J. Protein Chem., 22, 295-301.
[Goda 2005] Goda, S.; Kojima, M.; Nishikawa, Y.; Kujo, C.; Kawakami, R.; Kuramitsu, S.; Sakuraba, H.; Hiragi, Y.; Ohshima, T. Intersubunit interaction induced by subunit rearrangement is essential for the catalytic activity of the hyperthermophilic glutamate dehydrogenase from Pyrobaculum islandicum (2005), Biochemistry, 44, 15304-15313.
[Paradisi 2005a] Paradisi, F.; Dean, J.L.; Geoghegan, K.F.; Engel, P.C. Spontaneous chemical reversion of an active site mutation: deamidation of an asparagine residue replacing the catalytic aspartic acid of glutamate dehydrogenase (2005), Biochemistry, 44, 3636-3643.
[Lee 2005] Lee, K.H.; Huh, J.W.; Choi, M.M.; Yoon, S.Y.; Yang, S.J.; Hong, H.N.; Cho, S.W. Regulation of glutamate level in rat brain through activation of glutamate dehydrogenase by Corydalis ternata (2005), Exp. Mol. Med., 37, 371-377.
[Paradisi 2005b] Paradisi, F.; Woolfson, R.; Geoghegan, K.F.; Engel, P.C. Identification of the residue responsible for catalysing regeneration of activity in the inactive glutamate dehydrogenase mutant D165N (2005), FEBS Lett., 579, 2830-2832.
[Gupta 2005] Gupta, P.; Gadre, R. Increase in NADH-glutamate dehydrogenase activity by mercury in excised bean leaf segments (2005), Indian J. Exp. Biol., 43, 824-828.
[Masclaux-Daubresse 2006] Masclaux-Daubresse, C.; Reisdorf-Cren, M.; Pageau, K.; Lelandais, M.; Grandjean, O.; Kronenberger, J.; Valadier, M.H.; Feraud, M.; Jouglet, T.; Suzuki, A. Glutamine synthetase-glutamate synthase pathway and glutamate dehydrogenase play distinct roles in the sink-source nitrogen cycle in tobacco (2006), Plant Physiol., 140, 444-456.
[Li 2007] Li, M.; Allen, A.; Smith, T.J. High throughput screening reveals several new classes of glutamate dehydrogenase inhibitors (2007), Biochemistry, 46, 15089-15102.
[Carrigan 2007] Carrigan, J.B.; Engel, P.C. Probing the determinants of coenzyme specificity in Peptostreptococcus asaccharolyticus glutamate dehydrogenase by site-directed mutagenesis (2007), FEBS J., 274, 5167-5174.
[Choudhury 2007] Choudhury, R.; Punekar, N.S. Competitive inhibition of glutamate dehydrogenase reaction (2007), FEBS Lett., 581, 2733-2736.
[Yang 2007] Yang, X.; Zhang, Q.; Li, L.; Shen, R. Structural features of aluminium(III) complexes with bioligands in glutamate dehydrogenase reaction system - a review (2007), J. Inorg. Biochem., 101, 1242-1250.
[Kawakami 2007] Kawakami, R.; Sakuraba, H.; Ohshima, T. Gene cloning and characterization of the very large NAD-dependent L-glutamate dehydrogenase from the psychrophile Janthinobacterium lividum, isolated from cold soil (2007), J. Bacteriol., 189, 5626-5633.
[Joshi 2009] Joshi, C.V.; Ghormade, V.; Kunde, P.; Kulkarni, P.; Mamgain, H.; Bhat, S.; Paknikar, K.M.; Deshpande, M.V. Flocculation of dimorphic yeast Benjaminiella poitrasii is altered by modulation of NAD-glutamate dehydrogenase (2009), Biores. Technol., 101, 1393-1395.
[Choudhury 2008] Choudhury, R.; Noor, S.; Varadarajalu, L.; Punekar, N. Delineation of an in vivo inhibitor for Aspergillus glutamate dehydrogenase (2008), Enzyme Microb. Technol., 42, 151-159.
[Hamza 2008] Hamza, M.A.; Engel, P.C. Homotropic allosteric control in clostridial glutamate dehydrogenase: different mechanisms for glutamate and NAD+? (2008), FEBS Lett., 582, 1816-1820.
[Li 2009] Li, M.; Smith, C.J.; Walker, M.T.; Smith, T.J. Novel inhibitors complexed with glutamate dehydrogenase: allosteric regulation by control of protein dynamics (2009), J. Biol. Chem., 284, 22988-23000.
[Kawakami 2010] Kawakami, R.; Oyama, M.; Sakuraba, H.; Ohshima, T. The unique kinetic behavior of the very large NAD-dependent glutamate dehydrogenase from Janthinobacterium lividum (2010), Biosci. Biotechnol. Biochem., 74, 884-887.
[Harper 2010] Harper, C.J.; Hayward, D.; Kidd, M.; Wiid, I.; van Helden, P. Glutamate dehydrogenase and glutamine synthetase are regulated in response to nitrogen availability in Myocbacterium smegmatis (2010), BMC Microbiol., 10, 138.
[Griffin 2010] Griffin, J.; Engel, P.C. The -SH protection method for determining accurate K(d) values for enzyme-coenzyme complexes of NAD-dependent glutamate dehydrogenase and engineered mutants: evidence for nonproductive NADPH complexes (2010), Enzyme Res., 2010, 951472.
[Engel 2011] Engel, P.C. Making biochemistry count: life among the amino acid dehydrogenases (2011), Biochem. Soc. Trans., 39, 425-429.
[Munawar 2012] Munawar, N.; Engel, P.C. Overexpression in a non-native halophilic host and biotechnological potential of NAD+-dependent glutamate dehydrogenase from Halobacterium salinarum strain NRC-36014 (2012), Extremophiles, 16, 463-476.
[Wakamatsu 2013a] Wakamatsu, T.; Higashi, C.; Ohmori, T.; Doi, K.; Ohshima, T. Biochemical characterization of two glutamate dehydrogenases with different cofactor specificities from a hyperthermophilic archaeon Pyrobaculum calidifontis (2013), Extremophiles, 17, 379-389.
[Sharkey 2012] Sharkey, M.A.; Gori, A.; Capone, M.; Engel, P.C. Reversal of the extreme coenzyme selectivity of Clostridium symbiosum glutamate dehydrogenase (2012), FEBS J., 279, 3003-3009.
[Bonete 1996] Bonete, M.J.; Perez-Pomares, F.; Ferrer, J.; Camacho, M.L. NAD-glutamate dehydrogenase from Halobacterium halobium: inhibition and activation by TCA intermediates and amino acids (1996), Biochim. Biophys. Acta, 1289, 14-24.
[Perez-Pomares 1999] Perez-Pomares, F.; Ferrer, J.; Camacho, M.; Pire, C.; LLorca, F.; Bonete, M.J. Amino acid residues involved in the catalytic mechanism of NAD-dependent glutamate dehydrogenase from Halobacterium salinarum (1999), Biochim. Biophys. Acta, 1426, 513-525.
[Kawakami 2014] Kawakami, R.; Sakuraba, H.; Ohshima, T. Identification of catalytic residues of a very large NAD-glutamate dehydrogenase from Janthinobacterium lividum by site-directed mutagenesis (2014), Biosci. Biotechnol. Biochem., 78, 2045-2050 .
[Wakamatsu 2013b] Wakamatsu, T.; Higashi, C.; Ohmori, T.; Doi, K.; Ohshima, T. Biochemical characterization of two glutamate dehydrogenases with different cofactor specificities from a hyperthermophilic archaeon Pyrobaculum calidifontis (2013), Extremophiles, 17, 379-389 .
[Grzechowiak 2020] Grzechowiak, M.; Sliwiak, J.; Jaskolski, M.; Ruszkowski, M. Structural studies of glutamate dehydrogenase (isoform 1) from Arabidopsis thaliana, an important enzyme at the branch-point between carbon and nitrogen metabolism (2020), Front. Plant Sci., 11, 754 .